# galactolipid galactosyltransferase
KEGG ortholog K21362
Symbol: SFR2
EC: 2.4.1.184

[Reactions catalysed]
- 2 1,2-Diacyl-3-beta-D-galactosyl-sn-glycerol <=> 1,2-Diacyl-3-O-[beta-D-galactosyl-(1->6)-beta-D-galactosyl]-sn-glycerol + 1,2-Diacyl-sn-glycerol (R04472)

[Pathways]
- Glycerolipid metabolism (map00561)
- Metabolic pathways (map01100)

[Functional classification]
- KEGG Orthology (KO) > Brite Hierarchies > Protein families: metabolism > Glycosyltransferases
- Enzymes > 2. Transferases > 2.4  Glycosyltransferases > 2.4.1  Hexosyltransferases > 2.4.1.184  galactolipid galactosyltransferase
- Glycosyltransferases > Glycan extension > Glycolipid
- Glycosyltransferase reactions [br08203.html] > Galactosyltransferase reactions

[Genes in model organisms]
- Arabidopsis thaliana (thale cress): SFR2
- Oryza sativa japonica (Japanese rice): BGLU36

[Cross-references]
- GO: 0046480
- CAZy: GH1

[References]
- Fourrier N et al. A role for SENSITIVE TO FREEZING2 in protecting chloroplasts against freeze-induced damage in Arabidopsis. Plant J 55:734-45 (2008) doi:10.1111/j.1365-313X.2008.03549.x
